Kinase: Rps6kb2 (ribosomal protein S6 kinase B2)
Species: Mus musculus
Database: PhosphoSitePlus kinase-substrate dataset
Notation: residue and position, then seven residues on each side, with modifiable residues in lower case

Substrates (1):
- Rps6 (ribosomal protein S6): S235 IAKRRRLssLRAsts (in vivo); S236 AKRRRLssLRAstsK (in vivo)
